Category: active
Organism: Homo sapiens
Source: Surfaceome, functional category of intercellular communication
Parent category: transporter

Members (39):
- ABCA1, ABCA12, ABCA13, ABCA2, ABCA3, ABCA4, ABCA5, ABCA6, ABCA7, ABCA8, ABCA9, ABCB1, ABCB11, ABCB4, ABCB5, ABCB9, ABCC1, ABCC10, ABCC11, ABCC12, ABCC2, ABCC3, ABCC4, ABCC5, ABCC9, ABCG2, ABCG4, ABCG5, ATP13A1, ATP13A2, ATP13A3, ATP13A5, ATP1A1, ATP1A2, ATP1A3, ATP1A4, ATP2B2, ATP2B3, ATP2B4